MNXR180026: (S)-3-hydroxyacyl-CoA:NAD+ oxidoreductase

Reaction: NADH (MNXM10) + 3-oxoadipyl-CoA (MNXM1105939) + ADP (MNXM40333) = (3S)-3-hydroxyadipyl-CoA (MNXM1363951) + NAD(+) (MNXM8)
Not balanced or not checked.
EC numbers: 1.1.1.35 (3-hydroxyacyl-CoA dehydrogenase)

The same reaction in each source database:
- ModelSEED rxn31720 ((S)-3-hydroxyacyl-CoA:NAD+ oxidoreductase; R06941_c): NAD + (3S)-3-Hydroxyadipyl-CoA = NADH + ADP + 3-Oxoadipyl-CoA
